Reaction: Tryptophan 2,3-dioxygenase + Fe(3+) + heme b + 6-Fluoro-DL-tryptophan = Enzyme-ferric Fe(III) heme-Fluorotryptophan complex
Not balanced or not checked.
Compounds:
- Tryptophan 2,3-dioxygenase (MNXM1100216; sabiorkM:31159)
- Fe(3+) (MNXM1370984; chebi:29034), Fe, charge 3, SMILES [Fe+3]
- heme b (MNXM249; chebi:60344), C34H30FeN4O4, charge -2, SMILES C=CC1=C(C)C2=CC3=C(C=C)C(C)=C4C=C5C(C)=C(CCC(=O)[O-])C6=[N+]5[Fe-2]5(N7C(=CC1=[N+]25)C(C)=C(CCC(=O)[O-])C7=C6)N43
- 6-Fluoro-DL-tryptophan (MNXM48360; chebi:182183), C11H11FN2O2, charge 0, SMILES NC(CC1=CNC2=C1C=CC(F)=C2)C(=O)O
- Enzyme-ferric Fe(III) heme-Fluorotryptophan complex (MNXM1100218; sabiorkM:31161)

The same reaction in each source database:
- SABIO-RK: Fe3+ + Heme + 6-Fluorotryptophan + Tryptophan 2,3-dioxygenase = Enzyme-ferric Fe(III) heme-Fluorotryptophan complex

Names: tryptophan 2,3-dioxygenase
EC numbers: 1.13.11.11 (tryptophan 2,3-dioxygenase)
Source identifiers: SABIO-RK 15114
MetaNetX MNXR172888
